Possible biosynthetic pathway of camptothecin and related alkaloids
Coupling Deep Transcriptome Analysis with Untargeted Metabolic Profiling in Ophiorrhiza pumila to Further the Understanding of the Biosynthesis of the Anti-Cancer Alkaloid Camptothecin and Anthraquinones. Mami Yamazaki, et al. Plant Cell Physiol. 2013 May;54(5):686-696. PMC3653139, F1
